Ortholog: (-)-alpha-amorphene synthase
KEGG ortholog K28675
EC: 4.2.3.162
